Pathway: 3-deoxy-D-manno-octulosonate biosynthesis
Organism: Vibrio cholerae serotype O1 (strain M66-2)

Class: Carbohydrate biosynthesis

Sub-pathway: 3-deoxy-D-manno-octulosonate from D-ribulose 5-phosphate
Step 2 of 3: 2-dehydro-3-deoxyphosphooctonate aldolase, gene kdsA (VCM66_2098), UniProt C3LPI0, EC 2.5.1.55
  D-arabinose 5-phosphate + phosphoenolpyruvate + H2O = 3-deoxy-alpha-D-manno-2-octulosonate-8-phosphate + phosphate [RHEA:14053]
  Location: Cytoplasm
  Evidence for the pathway: by sequence model
